Crotonyl-CoA/ethylmalonyl-CoA/hydroxybutyryl-CoA cycle pathway (CETCH pathway)
Biocatalytic C-C Bond Formation for One Carbon Resource Utilization. Qiaoyu Yang, et al. Int J Mol Sci. 2021 Feb;22(4):1890. PMC7918591, F4

The crotonyl-CoA/ethylmalonyl-CoA/hydroxybutyryl-CoA cycle pathway (CETCH pathway) []. CCR, crotonyl-CoA carboxylase/reductase; EEM, ethylmalonyl-CoA epimerase, and mutase; MOX, methylsuccinyl-CoA oxidase; MMD, methylmalyl-CoA dehydratase; MML, methylmalyl-CoA lyase; POX, propionyl-CoA oxidase; MEM, methylmalonyl-CoA epimerase, and mutase; SSDH, succinate semialdehyde dehydrogenase; HBDH, 4-hydroxybutyrate dehydrogenase; HBS, 4-hydroxybutyryl-CoA synthetase; HBD, 4-hydroxybutyryl-CoA dehydratase.

Possible Homo sapiens genes, matched automatically to the figure's text: HBD, MMD
